Candidate Homo sapiens genes, from OCR of the figure and alias matching: FLT3, BRAF, LYN

Caption: Regulation of PTPIP51 in melanoma. The left panel depicts the regulations of PTPIP51 in normal nevi. The phosphorylation level of the Tyr176 residue is low due to the high interaction with PTP1B. The phosphorylation of the Ser46 residue of PTPIP51 via PKA and the low phosphorylation level of the Tyr176 residue induce the formation of the PTPIP51/14-3-3β (not depicted)/BRAF complex and thereby a stimulation of the MAPK pathway. In the progression of the dysregulation of signaling as represented by the dysplastic nevi, the phosphorylation of PTPIP51 at Tyr176 is upregulated and thus inhibits the MAPK pathway stimulation of PTPIP51. This potentially mirrors a counter-regulation against the dysregulated growth and proliferation signaling in dysplastic nevi (middle panel). In melanoma cells the regulation of the phosphorylation and the interactions of PTPIP51 lie in between the normal nevi and the dysplastic nevi. This depicts the complete dysregulation of signaling since the counter-regulation of MAPK pathway via PTPIP51 phosphorylation is also deregulated (black arrows indicate a phosphorylation/interaction) (A); regulation of PTPIP51 interactions in acute myeloid leukemia. Activating mutations of the FMS like tyrosine kinase 3 (FLT3) receptor induce an activation of the Src family kinase Lyn. Lyn phosphorylates the Tyr158 and the Tyr176 residue of PTPIP51, which inhibit the formation of the Raf-1/14-3-3β/PTPIP51 complex and thus the MAPK pathway stimulation of PTPIP51. In acute myeloid leukemia blasts the N-terminus of PTPIP51 is missing. Therefore, the PTPIP51 protein does not contain the TMD. Due to the loss of the TMD a translocation to the mitochondrion is not possible and the apoptosis-inducing function of PTPIP51 is omitted (black arrows indicate a phosphorylation/activation, arrows with vertical bar as arrow head indicate an inhibition of interaction/activation) (B).
Paper: The Importance of the Right Framework: Mitogen-Activated Protein Kinase Pathway and the Scaffolding Protein PTPIP51. Eric Dietel, et al. Int J Mol Sci. 2018 Oct;19(10):3282. PMC6213971, F3
Pathway figure: Regulation of PTPIP51 in melanoma
